Pathway figure: Representative cartoon of opioid receptors distribution and expression in striosomes and matrix compartments of the dorsal striatum
Paper: Opioidergic Modulation of Striatal Circuits, Implications in Parkinson's Disease and Levodopa Induced Dyskinesia. Stefania Sgroi, et al. Front Neurol. 2018;9:524. PMC6041411, F2

Caption: Representative cartoon of opioid receptors distribution and expression in striosomes and matrix compartments of the dorsal striatum. The drawing shows the different input and output pathways related to the striosomes (red lines) and matrix compartments (green lines) and the changes in the expression levels of MOR and DOR. GPe (globus pallidus pars externa) and STN (subthalamic nucleus) indicate the indirect pathway targets; SNr (substantia nigra pars reticulata) and GPi (globus pallidus pars interna) indicate the direct pathway targets; SNc (substantia nigra pars compacta) is the target of the specific pathway arising from the striosomal compartments.
